Class: enzyme

Ligands:
- EMD638683 (inhibitor, inhibition, selective; pIC50 5.5; human; PMID 21865856)
- GSK650394 (inhibitor, inhibition, selective; pIC50 7.2; human; PMID 18794135)
- PO-322 (inhibitor, inhibition, selective; pIC50 7.3; human; PMID 31724152)
- Sanofi-14h (inhibitor, inhibition; pIC50 8.3; human; PMID 25589934)
- Sanofi-14h (inhibitor, inhibition; pIC50 8.0; human; PMID 27481935)
- compound 14n [PMID: 25589934] (inhibitor, inhibition; pIC50 9.0; human; PMID 25589934)

Target: serum/glucocorticoid regulated kinase 1
Family: SGK family
Genes: human SGK1; mouse Sgk1; rat Sgk1